MNXR181417: alcohol dehydrogenase [NAD(P)+]

Reaction: (2-cis,6-cis)-farnesol + NADP(+) = NADPH + (+)-artemisinic aldehyde
Not balanced or not checked.
Compounds:
- (2-cis,6-cis)-farnesol (MNXM1107775; chebi:42680), C15H26O, charge 0, SMILES CC(C)=CCC/C(C)=C\CC/C(C)=C\CO
- NADP(+) (MNXM5; chebi:58349), C21H25N7O17P3, charge -3, SMILES NC(=O)C1=CC=C[N+]([C@@H]2O[C@H](COP(=O)([O-])OP(=O)([O-])OC[C@H]3O[C@@H](N4C=NC5=C4N=CN=C5N)[C@H](OP(=O)([O-])[O-])[C@@H]3O)[C@@H](O)[C@H]2O)=C1
- NADPH (MNXM738702; chebi:57783), C21H26N7O17P3, charge -4, SMILES NC(=O)C1=CN([C@@H]2O[C@H](COP(=O)([O-])OP(=O)([O-])OC[C@H]3O[C@@H](N4C=NC5=C4N=CN=C5N)[C@H](OP(=O)([O-])[O-])[C@@H]3O)[C@@H](O)[C@H]2O)C=CC1
- (+)-artemisinic aldehyde (MNXM8320; chebi:64688), C15H22O, charge 0, SMILES C=C(C=O)[C@@H]1CC[C@@H](C)[C@@H]2CCC(C)=C[C@@H]21
EC numbers: 1.1.1.71 (alcohol dehydrogenase [NAD(P)(+)])

The same reaction in each source database:
- ModelSEED rxn36084 (alcohol dehydrogenase [NAD(P)+]; ALCOHOL-DEHYDROGENASE-NADP+-RXN.c.metaexp.CPD-7557_CPD-9101_NADP_NADPH; alcohol dehydrogenase [NAD(P)]; alcohol:NAD(P)+ oxidoreductase; aldehyde reductase (NADPH/NADH); retinal reductase): NADP + (2Z,6Z)-3,7,11-trimethyldodeca-2,6,10-trien-1-ol = NADPH + 3 H+ + artemisinic aldehyde
